Organism: Homo sapiens
Source: CORUM
Cell line: HeLa cells
Purification: anti tag coimmunoprecipitation; cosedimentation
Reference: PMID 19075014

Subunits (2):
- USP12 (ubiquitin specific peptidase 12): Ubiquitin carboxyl-terminal hydrolase 12; 1 copies
- WDR48 (WD repeat domain 48): WD repeat-containing protein 48; 1 copies

Complex: USP12-UAF1 complex
The complex is not involved in the regulation of the Fanconi anemia pathway.
Functions: nucleus; protein deubiquitination
